DIPK1B (family with sequence similarity 69, member B)
Signalling relations curated in SPIKE. Organism: Homo sapiens.

- Interacts with: RBMS2 (Y2H) [PMID 16169070, 17145710]